XMP biosynthesis via salvage pathway in Bacteroides fragilis (strain YCH46)

Class: Purine metabolism

Sub-pathway: XMP from xanthine
Step 1 of 1: Xanthine phosphoribosyltransferase, gene xpt (BF1692), UniProt Q64VN7, EC 2.4.2.22
  XMP + diphosphate = xanthine + 5-phospho-alpha-D-ribose 1-diphosphate [RHEA:10800]
  Location: Cytoplasm
  Evidence for the pathway: by sequence model
